Automatic matches of the figure's words to Homo sapiens gene names (unchecked): CYP11B1, CYP17A1, CYP11B2, CYP21A2

Caption: Simplified diagram of the classical corticosteroid synthetic pathway. Enzyme gene names are in italics and gray. StAR (steroidogenic acute regulatory protein) is required for translocation of cholesterol from the outer to the inner mitochondrial membrane, where CYP11A1 (P450 side-chain cleavage, or P450scc) catalyzes the conversion of cholesterol to pregnenolone. Further steroid conversions are performed by 3β-HSD (3β-hydroxysteroid dehydrogenase/Δ5–Δ4 isomerase), CYP17 (17α-hydroxylase/17,20-lyase, or P450c17), CYP21 (21-hydroxylase, or P450c21), CYP11B1 (11β-hydroxylase or P450c11β), CYP11B2 (aldosterone synthase or P450c11AS), 11β-HSD types 1 and 2.
Paper: Extra-adrenal glucocorticoids and mineralocorticoids: evidence for local synthesis, regulation, and function. Matthew D. Taves, et al. Am J Physiol Endocrinol Metab. 2011 Jul;301(1):E11-E24. PMC3275156, F1
Pathway figure: Simplified diagram of the classical corticosteroid synthetic pathway
